Ap1m1: innate immunity interactions
Curated in InnateDB. Organism: Mus musculus.

Ap1m1 interacts with Tal1 (physical association; Ap1m1 dna). chromatin immunoprecipitation assay, hematopoietic progenitor cell, hematopoietic cell line, PMID 19346495